MNXR136783: reaction in the MetaNetX namespace

Reaction: CO2 + Phenanthroviridone aglycon = an L-alpha-amino acid + dehydrorabelomycin
Not balanced or not checked.
Compounds:
- CO2 (MNXM13; chebi:16526), CO2, charge 0, SMILES O=C=O
- Phenanthroviridone aglycon (MNXM9012; chebi:31986), C20H12NO6*, charge 0, SMILES [*][C@H]1C(=O)OC2C3=CC(C)=CC(O)=C3C3=C(C(=O)C4=C(O)C=CC=C4C3=O)N21
- an L-alpha-amino acid (MNXM381; chebi:59869), C2H4NO2*, charge 0, SMILES [*][C@H]([NH3+])C(=O)[O-]
- dehydrorabelomycin (MNXM5118; chebi:31461), C19H12O5, charge 0, SMILES CC1=CC2=CC(O)=C3C(=O)C4=C(C=CC=C4O)C(=O)C3=C2C(O)=C1

The same reaction in each source database:
- ModelSEED rxn12012: Dehydrorabelomycin + L-Amino acid = CO2 + Phenanthroviridone aglycon
